MNXR111854: R08302

Reaction: 2-Amino-3-methylbenzoate (MNXM10063) = 2,6-dimethylaniline (MNXM2917)
Not balanced or not checked.
Compounds:
- 2-Amino-3-methylbenzoate (MNXM10063; chebi:80574), C8H9NO2, charge 0, SMILES CC1=C(N)C(C(=O)O)=CC=C1
- 2,6-dimethylaniline (MNXM2917; chebi:28738), C8H11N, charge 0, SMILES CC1=CC=CC(C)=C1N

The same reaction in each source database:
- KEGG R08302: 2,6-Dimethylaniline <=> 2-Amino-3-methylbenzoate
- ModelSEED rxn12034 (R08302): 2,6-DMA = 2-Amino-3-methylbenzoate
